MNXR195472: 2-isopropylmalate hydro-lyase

Reaction: 2-isopropylmaleate + H2O = (2S)-2-isopropylmalate
Mass and charge balanced.
EC numbers: 4.2.1.33 (3-isopropylmalate dehydratase)

The same reaction in each source database:
- KEGG R03968 (2-isopropylmalate hydro-lyase): alpha-Isopropylmalate <=> 2-Isopropylmaleate + H2O
- MetaCyc 3-ISOPROPYLMALISOM-RXN (3-isopropylmalate dehydratase; (2R,3S)-3-isopropylmalate hydro-lyase; (2R,3S)-3-isopropylmalate hydro-lyase (2-isopropylmaleate-forming); 3-isopropylmalate hydro-lyase; alpha-isopropylmalate isomerase; beta-isopropylmalate dehydratase): 2-isopropylmaleate + H2O <=> (2S)-2-isopropylmalate
- Rhea 16293: 2-isopropylmaleate + H2O = (2S)-2-isopropylmalate
- SABIO-RK 3704: 2-Isopropylmalate = H2O + 2-Isopropylmaleate
- ModelSEED rxn02789 (2-Isopropylmalate hydro-lyase; (2R,3S)-3-isopropylmalate hydro-lyase; (2R,3S)-3-isopropylmalate hydro-lyase (2-isopropylmaleate-forming); 2-isopropylmalate hydratase; 3-isopropylmalate dehydratase; 3-isopropylmalate dehydratase small subunit; 3-isopropylmalate hydro-lyase; R03968; alpha-isopropylmalate isomerase; beta-isopropylmalate dehydratase; isopropylmalate isomerase): 2-Isopropylmalate = H2O + 2-Isopropylmaleate
- ModelSEED rxn27543 (isopropylmalate isomerase; (2R,3S)-3-isopropylmalate hydro-lyase; (2R,3S)-3-isopropylmalate hydro-lyase (2-isopropylmaleate-forming); 2-Isopropylmalate hydro-lyase; 2-isopropylmalate hydratase; 3-ISOPROPYLMALISOM-RXN.d; 3-isopropylmalate dehydratase; 3-isopropylmalate dehydratase small subunit; 3-isopropylmalate hydro-lyase; alpha-isopropylmalate isomerase; beta-isopropylmalate dehydratase): 2-Isopropylmalate = H2O + 2-Isopropylmaleate
- VMH IPPMIb: Water + 2-Isopropylmaleate => 3-Carboxy-3-hydroxy-4-methylpentanoate
